CDP-1,2-dihexadecanoylglycerol (cpd15419) in ModelSEED biochemistry

formula C44H79N3O15P2, charge -2, mass 951.0

BiGG cdpdhdecg

Formed in:
- CTP + 1,2-dihexadecanoyl-sn-glycerol 3-phosphate <=> PPi + CDP-1,2-dihexadecanoylglycerol (rxn08309, EC 2.7.7.41)
Consumed in:
- H2O + CDP-1,2-dihexadecanoylglycerol <=> CMP + H+ + 1,2-dihexadecanoyl-sn-glycerol 3-phosphate (rxn08202, EC 3.6.1.26)
- Glycerol-3-phosphate + CDP-1,2-dihexadecanoylglycerol <=> CMP + Phosphatidylglycerophosphate dihexadecanoyl (rxn09111, EC 2.7.8.5)
- L-Serine + CDP-1,2-dihexadecanoylglycerol <=> CMP + 2 H+ + phosphatidylserine dihexadecanoyl (rxn09208, EC 2.7.8.8)
- L-Inositol + CDP-1,2-dihexadecanoylglycerol <=> CMP + H+ + 1-Phosphatidyl-myo-inositol (rxn10737)
- L-Inositol + CDP-1,2-dihexadecanoylglycerol <=> CMP + H+ + phosphatidyl-1D-myo-inositol-C160 (rxn13438)